indole-3-acetate inactivation VII (MetaCyc pathway; reactions matched in BKMS-react)

1. (indol-3-yl)acetate + L-aspartate + ATP = H+ + (indol-3-yl)acetyl-L-aspartate + AMP + diphosphate
   enzyme:  (EC 6.3)
   note: IAA-amino acid conjugates studied in Arabidopsis thaliana are formed through the action of GH3 family members that catalyze this reaction |CITS: [15659623]|.; natural substrates
   ids: MetaCyc RXN-2946
2. (indol-3-yl)acetate + H2O + oxidized electron carrier = 2-oxoindole-3-acetate + reduced two electron carrier
   enzyme: no enzyme assigned
   note: natural substrates, generic
   ids: MetaCyc RXN-3181
3. 2-(3-hydroxy-2-oxo-1H-indol-3-yl)acetate + glucosylated D-glucose acceptor = dioxindole-3-acetyl-3-O-beta-glucose + non glucosylated D-glucose acceptor
   enzyme: no enzyme assigned
   note: There is a hexosyl-linked compound present in the flavedo (epicarp) of oranges (|FRAME: TAX-2711|) fed with radiolabeled |FRAME:INDOLE_ACETATE_AUXIN|, |FRAME: DIOXINDOLE-3-ACETATE| or |FRAME: 2-OXINDOLE-3-ACETIC-ACID| |CITS: [11382233]|. There is strong evidence that the hexose present in orange is glucose (see |FRAME:CPD-9642|) but, galactose, mannose, and lactose cannot be conclusively excluded |CITS: [11382233]|.; natural substrates, generic
   ids: MetaCyc RXN-9131
4. (indol-3-yl)acetyl-L-aspartate = (2-oxindol-3-yl)acetyl-L-aspartate
   enzyme: no enzyme assigned
   note: natural substrates
   ids: MetaCyc RXN-3184
5. 2-oxoindole-3-acetate = 2-(3-hydroxy-2-oxo-1H-indol-3-yl)acetate
   enzyme: no enzyme assigned
   note: This reaction is suggested by radiotracer studies in the flavedo (epicarp) of orange, using radiolabeled IAA and OxIAA precursors |CITS: [11382233]|.; natural substrates
   ids: MetaCyc RXN-9130
Gene names in square brackets are Swiss-Prot proteins with that EC number.